Organism: Bacillus subtilis (strain 168)

Sub-pathway: glycine from L-threonine
Step 1 of 2: L-threonine 3-dehydrogenase, gene tdh (BSU16990), UniProt O31776, EC 1.1.1.103
  L-threonine + NAD(+) = (2S)-2-amino-3-oxobutanoate + NADH + H(+) [RHEA:13161]
  Cofactors: Zn(2+)
  Location: Cytoplasm
  Evidence for the pathway: by sequence model

Pathway: L-threonine degradation via oxydo-reductase pathway (amino-acid degradation) in Bacillus subtilis (strain 168).
